Pathway figure: Role of the antioxidant response element and the transcription factor  Nrf2 in chemoprevention
Paper: Chemoprevention: Increased potential to bear fruit. C. Roland Wolf. Proc Natl Acad Sci U S A. 2001 Mar 13;98(6):2941-2943. PMC33333, Figure 2
Candidate Homo sapiens genes, from OCR of the figure and alias matching: KEAP1, MAF, NRF1

Caption: Role of the antioxidant response element and the transcription factor Nrf2 in chemoprevention. ARE, antioxidant response element; Keap1, Kelch-like ECH associated protein 1, where ECH is chicken Nrf2; Nrf2, NF-E2 related factor; ERK2, extracellular regulated kinase 2, a component of the MAP kinase pathway postulated to regulate Nrf2; MRP, multidrug resistance related protein; MAF, small Maf proteins (MafK).
